EC 1.12.7.2: ferredoxin hydrogenase (BRENDA) (part 2 of 3)

Van Dijk, C.; Grande, H.J.; Mayhew, S.G.; Veeger, C. Properties of the hydrogenase of Megasphaera elsdenii (1980), Eur. J. Biochem., 107, 251-261.
Organisms: Megasphaera elsdenii
Metals and ions: Fe (reduced ferredoxin-type two [4Fe4S] clusters)
Inhibitors (-): EDTA (at 0.2 M 35% inhibition of hydrogen production and 27% inhibition of hydrogen oxidation); ethylene glycol (inhibitory to hydrogen production); guanidine hydrochloride (at 10 mM inhibitory, hydrogen production); Tiron (inhibits methyl viologen hydrogen oxidation); Tris-HCl (at 30 mM inhibitory, hydrogen production); Urea (at 10 mM inhibitory, hydrogen production)
Storage: 4°C, under argon, 50% activity loss, 2 weeks

Van Dijk, C.; Mayhew, S.G.; Grande, H.J.; Veeger, C. Purification and properties of hydrogenase from Megasphaera elsdenii (1979), Eur. J. Biochem., 102, 317-330.
Organisms: Megasphaera elsdenii, Megasphaera elsdenii LC1
Protein: formerly Peptostreptococcus elsdenii [Megasphaera elsdenii, Megasphaera elsdenii LC1]
Natural substrates and products: H2 + oxidized ferredoxin <=> H+ + reduced ferredoxin [Megasphaera elsdenii, Megasphaera elsdenii LC1]
Substrates and products: H2 + electron acceptor <=> H+ + reduced electron acceptor (methyl viologen as electron acceptor) [Megasphaera elsdenii, Megasphaera elsdenii LC1]; H2 + electron acceptor <=> H+ + reduced electron acceptor (benzyl viologen as electron acceptor) [Megasphaera elsdenii, Megasphaera elsdenii LC1]; H2 + oxidized benzyl viologen <=> H+ + reduced benzyl viologen [Megasphaera elsdenii, Megasphaera elsdenii LC1]; H2 + oxidized methyl viologen <=> H+ + reduced methyl viologen [Megasphaera elsdenii, Megasphaera elsdenii LC1]
Activators (+): MgCl2 (up to 0.5 M, activation of methyl or benzyl viologen mediated hydrogen oxidation) [Megasphaera elsdenii]; NaCl (up to 0.5 M, activation of methyl or benzyl viologen mediated hydrogen oxidation) [Megasphaera elsdenii]; Tris-HCl (at pH 8, activation of methyl or benzyl viologen mediated hydrogen oxidation) [Megasphaera elsdenii]
KM: 5.7 mM for Oxidized benzyl viologen (hydrogen oxidation) [Megasphaera elsdenii]; 171 mM for oxidized methyl viologen (hydrogen oxidation) [Megasphaera elsdenii]
Specific activity: 510 µmol/min/mg (reaction with methyl viologen) [Megasphaera elsdenii]; 1470 µmol/min/mg (after addition of 1 M NaCl, reaction with methyl viologen) [Megasphaera elsdenii]
Molecular weight: 49000 Da (gel filtration) [Megasphaera elsdenii]; 52000 Da (SDS-PAGE) [Megasphaera elsdenii]

Klibanov, A.M.; Kaplan, N.O.; Kamen, M.D. Chelating agents protect hydrogenase against oxygen inactivation (1979), Biochim. Biophys. Acta, 547, 411-416.
Organisms: Clostridium pasteurianum
Substrates and products: H2 + electron acceptor <=> H+ + reduced electron acceptor (methyl viologen as electron acceptor)
Inhibitors (-): O2 (inactivation after 1 h in aqueous solution exposed to air, 0.5 M EDTA protects, after 3 d 41% activity)
Stability: chelating agents protect against oxygen inactivation, 0.5 M EDTA allows 41% activity after 3 d in aqueous solution exposed to air
Purification: partially

Chen, J.S.; Blanchard, D.K. Isolation and properties of a unidirectional H2-oxidizing hydrogenase from the strictly anaerobic N2-fixing bacterium Clostridium pasteurianum W5 (1978), Biochem. Biophys. Res. Commun., 84, 1144-1150.
Organisms: Clostridium pasteurianum, Clostridium pasteurianum W5
Protein: hydrogenase II, uptake hydrogenase [Clostridium pasteurianum]
Natural substrates and products: H2 + oxidized ferredoxin <=> H+ + reduced ferredoxin [Clostridium pasteurianum, Clostridium pasteurianum W5]
Substrates and products: H2 + electron acceptor -> H+ + reduced electron acceptor (methylene blue as electron acceptor) [Clostridium pasteurianum, Clostridium pasteurianum W5]; H2 + electron acceptor -> H+ + reduced electron acceptor (methyl viologen as electron acceptor) [Clostridium pasteurianum, Clostridium pasteurianum W5]; H2 + electron acceptor -> H+ + reduced electron acceptor (benzyl viologen as electron acceptor) [Clostridium pasteurianum, Clostridium pasteurianum W5]; H2 + electron acceptor -> H+ + reduced electron acceptor (dichlorophenol indophenol as electron acceptor) [Clostridium pasteurianum, Clostridium pasteurianum W5]
Inhibitors (-): CO (at 0.5 atm 98% inhibition) [Clostridium pasteurianum]
Specific activity: 400 µmol/min/mg (hydrogen oxidation, methyl viologen as electron acceptor) [Clostridium pasteurianum]
Localisation: cytoplasm (outside the cell membrane) [Clostridium pasteurianum]

Klibanov, A.M.; Kaplan, N.O.; Kamen, M.D. A rationale for stabilization of oxygen-labile enzymes: application to a clostridial hydrogenase (1978), Proc. Natl. Acad. Sci. USA, 75, 3640-3643.
Organisms: Clostridium pasteurianum
Inhibitors (-): O2 (after 4 min in air 50% inactivation)
Oxidation stability: air inactivation is reduced up to 25fold by adsoption on common anion exchange supports like DEAE cellulose, 3 mM Tris-HCl buffer pH 8
Application: biotechnology (practical application in solar energy bioconversion)

Erbes, D.L.; Burris, R.H. The kinetics of methyl viologen oxidation and reduction by the hydrogenase from Clostridium pasteurianum (1978), Biochim. Biophys. Acta, 525, 45-54.
Organisms: Clostridium pasteurianum, Clostridium pasteurianum W5
Substrates and products: H2 + electron acceptor -> H+ + reduced electron acceptor (methylene blue as electron acceptor) [Clostridium pasteurianum, Clostridium pasteurianum W5]; H2 + electron acceptor -> H+ + reduced electron acceptor (methyl viologen as electron acceptor) [Clostridium pasteurianum, Clostridium pasteurianum W5]; H2 + electron acceptor -> H+ + reduced electron acceptor (FAD and FMN as electron acceptors) [Clostridium pasteurianum, Clostridium pasteurianum W5]; H2 + electron acceptor -> H+ + reduced electron acceptor (dichlorophenol indophenol as electron acceptor) [Clostridium pasteurianum, Clostridium pasteurianum W5]
Inhibitors (-): CO (reversible competitive inhibitor versus hydrogen) [Clostridium pasteurianum]; O2 (irreversible inactivation) [Clostridium pasteurianum]

Chen, J.S.; Mortenson, L.E. Purification and properties of hydrogenase from Clostridium pasteurianum W5 (1974), Biochim. Biophys. Acta, 371, 283-298.
Organisms: Clostridium pasteurianum, Clostridium pasteurianum W5
Natural substrates and products: H2 + oxidized ferredoxin <=> H+ + reduced ferredoxin [Clostridium pasteurianum, Clostridium pasteurianum W5]
Substrates and products: H+ + reduced methyl viologen <=> H2 + oxidized methyl viologen [Clostridium pasteurianum, Clostridium pasteurianum W5]; H2 + electron acceptor -> H+ + reduced electron acceptor (methylene blue as electron acceptor) [Clostridium pasteurianum, Clostridium pasteurianum W5]; H2 + electron acceptor -> H+ + reduced electron acceptor (methyl viologen as electron acceptor) [Clostridium pasteurianum, Clostridium pasteurianum W5]; H2 + electron acceptor -> H+ + reduced electron acceptor (benzyl viologen as electron acceptor) [Clostridium pasteurianum, Clostridium pasteurianum W5]
Metals and ions: Fe (12 iron atoms per molecule) [Clostridium pasteurianum]
KM: 0.051 mM for reduced ferredoxin (hydrogen evolution) [Clostridium pasteurianum]; 6.25 mM for reduced methyl viologen (hydrogen evolution) [Clostridium pasteurianum]
Specific activity: 4000 µmol/min/mg (hydrogen evolution, ferredoxin and 1 mM methyl viologen as electron donors) [Clostridium pasteurianum]
Molecular weight: 55000 Da (gel filtration) [Clostridium pasteurianum]; 60500 Da (SDS-PAGE) [Clostridium pasteurianum]

Thauer, R.K.; Käufer, B.; Zähringer, M.; Jungermann, K. The reaction of the iron-sulfur protein hydrogenase with carbon monoxide (1974), Eur. J. Biochem., 42, 447-452.
Organisms: Clostridium pasteurianum
Inhibitors (-): CO inhibition can be reversed by light
Organism: strain ATCC 6013

Nakos, G.; Mortenson, L.E. Structural properties of hydrogenase from Clostridium pasteurianum W5 (1971), Biochemistry, 10, 2442-2449.
Organisms: Clostridium pasteurianum, Clostridium pasteurianum W5
Protein: hydrogenase I, bidirectional hydrogenase [Clostridium pasteurianum]
Substrates and products: H2 + electron acceptor -> H+ + reduced electron acceptor (methylene blue as electron acceptor) [Clostridium pasteurianum, Clostridium pasteurianum W5]; H2 + electron acceptor -> H+ + reduced electron acceptor (methyl viologen as electron acceptor) [Clostridium pasteurianum, Clostridium pasteurianum W5]
Inhibitors (-): Sodium mersalyl (at 12.2 mol per mol protein, 70% inhibition) [Clostridium pasteurianum]
Subunits: dimer (2 * 30000, hydrogenase I, SDS-PAGE) [Clostridium pasteurianum]
Molecular weight: 30000 Da (2 * 30000, hydrogenase I, SDS-PAGE) [Clostridium pasteurianum]; 60000 Da (gel filtration, hydrogenase I) [Clostridium pasteurianum]
Stability: after treatment with 4 mM urea, 100% activity after several hours [Clostridium pasteurianum]

Soboh, B.; Linder, D.; Hedderich, R. A multisubunit membrane-bound [NiFe] hydrogenase and an NADH-dependent Fe-only hydrogenase in the fermenting bacterium Thermoanaerobacter tengcongensis (2004), Microbiology, 150, 2451-2463.
Organisms: Caldanaerobacter subterraneus subsp. tengcongensis
Natural substrates and products: H+ + reduced ferredoxin <=> H2 + oxidized ferredoxin
Substrates and products: H+ + reduced methyl viologen <=> H2 + oxidized methyl viologen; H2 + ferredoxin + oxidized metronidazole -> H+ + ferredoxin + reduced metronidazole
Metals and ions: Fe (NiFe hydrogenase); Ni (NiFe hydrogenase, contains 0.9 mol Ni per mol enzyme)
KM: 0.003 mM for reduced ferredoxin (70°C); 0.015 mM for oxidized ferredoxin (70°C)
Specific activity: 38.5 µmol/min/mg (reduction of metronidiazole); 391 µmol/min/mg (reduction of methyl viologen); 1260 µmol/min/mg (oxidation of methyl viologen)
Localisation: membrane (membrane bound)
Subunits: x * 69000 + x * 40000, + x * 32000, + x * 17000 + x + 14100 + x * 14700, SDS-PAGE
Molecular weight: 14700 Da (x * 69000 + x * 40000, + x * 32000, + x * 17000 + x + 14100 + x * 14700, SDS-PAGE); 17000 Da (x * 69000 + x * 40000, + x * 32000, + x * 17000 + x + 14100 + x * 14700, SDS-PAGE); 32000 Da (x * 69000 + x * 40000, + x * 32000, + x * 17000 + x + 14100 + x * 14700, SDS-PAGE); 40000 Da (x * 69000 + x * 40000, + x * 32000, + x * 17000 + x + 14100 + x * 14700, SDS-PAGE); 69000 Da (x * 69000 + x * 40000, + x * 32000, + x * 17000 + x + 14100 + x * 14700, SDS-PAGE)
Purification: Q-sepharose HiLoad, hydroxyapatite, Superdex 200
Names used: Ech hydrogenase

Hedderich, R. Energy-converting [NiFe] hydrogenases from archaea and extremophiles: ancestors of complex I (2004), J. Bioenerg. Biomembr., 36, 65-75.
Organisms: Caldanaerobacter subterraneus subsp. tengcongensis, Methanosarcina barkeri, Pyrococcus furiosus
Natural substrates and products: H+ + reduced ferredoxin -> H2 + oxidized ferredoxin (Mbh function as a redox-driven ion pump coupling the reduction of protons with electrons derived from the oxidation of a low-potential ferredoxin to the generation of a H+ motive force) [Pyrococcus furiosus]; H+ + reduced ferredoxin -> H2 + oxidized ferredoxin (reaction is proposed to be coupled to energy conservation) [Caldanaerobacter subterraneus subsp. tengcongensis]; H2 + oxidized ferredoxin -> reduced ferredoxin + H+ (enzyme is absolutely required for the reduction of CO2 to formylmethanofuran by H2, Ech hydrogenase provides the cell with reduced ferredoxin required as electron donor) [Methanosarcina barkeri]
Substrates and products: H+ + reduced ferredoxin -> H2 + oxidized ferredoxin [Pyrococcus furiosus, Caldanaerobacter subterraneus subsp. tengcongensis]; H+ + reduced methyl viologen -> H2 + oxidized methyl viologen [Pyrococcus furiosus]; H2 + oxidized ferredoxin -> reduced ferredoxin + H+ [Methanosarcina barkeri]
Metals and ions: Fe (contains [4Fe-4S] clusters) [Methanosarcina barkeri]; Fe (NiFe hydrogenase) [Pyrococcus furiosus]; Ni (contains NiFe centers) [Methanosarcina barkeri]; Ni (NiFe hydrogenase) [Pyrococcus furiosus]
KM: 0.005 mM for H2 [Methanosarcina barkeri]
Localisation: integral to membrane [Methanosarcina barkeri]; membrane [Pyrococcus furiosus, Caldanaerobacter subterraneus subsp. tengcongensis]
Subunits: hexamer [Methanosarcina barkeri]
Names used: Ech hydrogenase [Methanosarcina barkeri]; Mbh [Pyrococcus furiosus]; membrane bound NiFe hydrogenase [Pyrococcus furiosus]

Semin, B.K.; Davletshina, L.N.; Novakova, A.A.; Kiseleva, T.Y.; Lanchinskaya, V.Y.; Aleksandrov, A.Y.; Seifulina, N.; Ivanov, II; Seibert, M.; Rubin, A.B. Accumulation of ferrous iron in Chlamydomonas reinhardtii. Influence of CO2 and anaerobic induction of the reversible hydrogenase (2003), Plant Physiol., 131, 1756-1764.
Organisms: Chlamydomonas reinhardtii
Natural substrates and products: H2 + oxidized ferredoxin <=> reduced ferredoxin + H+
Substrates and products: H2 + oxidized ferredoxin <=> reduced ferredoxin + H+ (enzyme activity is induced in the dark under anaerobic growth conditions)
Metals and ions: Fe (Fe hydrogenase)
Names used: reversible Fe-hydrogenase

Forzi, L.; Koch, J.; Guss, A.M.; Radosevich, C.G.; Metcalf, W.W.; Hedderich, R. Assignment of the [4Fe-4S] clusters of Ech hydrogenase from Methanosarcina barkeri to individual subunits via the characterization of site-directed mutants (2005), FEBS J., 272, 4741-4753.
Organisms: Methanosarcina barkeri
Substrates and products: H2 + ferredoxin + oxidized metronidazole -> H+ + ferredoxin + reduced metronidazole; H2 + oxidized benzyl viologen -> reduced benzyl viologen + H+ (wild-type enzyme catalysed the reduction of benzylviologen at fourfold higher rates than the reduction of ferredoxin)
Cofactors: iron-sulfur centre (the three [4Fe-4S] clusters simultaneously mediate electron and proton transfer and thus could be an essential part of the proton-translocating machinery)
Localisation: membrane (bound to)
Variants: C42S (mutant enzyme with almost no activity in the reaction with H2 and oxidized benzyl viologen); C45S (mutants with about 5% of the wild-type activity in the reaction with H2 and oxidized benzyl viologen); C48S (mutant enzyme with almost no activity in the reaction with H2 and oxidized benzyl viologen); C73S (mutants with about 5% of the wild-type activity in the reaction with H2 and oxidized benzyl viologen); C76S (mutant enzyme with almost no activity in the reaction with H2 and oxidized benzyl viologen); C79S (mutants with about 5% of the wild-type activity in the reaction with H2 and oxidized benzyl viologen); C83S (mutant enzyme with approximately 10% of the activity of the wild-type enzyme in the reaction with H2 and oxidized benzyl viologen)
Names used: Ech hydrogenase

Hedderich, R.; Forzi, L. Energy-converting [NiFe] hydrogenases: more than just H2 activation (2005), J. Mol. Microbiol. Biotechnol., 10, 92-104.
Organisms: Caldanaerobacter subterraneus subsp. tengcongensis, Carboxydothermus hydrogenoformans, Escherichia coli, Methanosarcina barkeri, Pyrococcus furiosus, Rhodospirillum rubrum
Natural substrates and products: 2 H+ + reduced ferredoxin -> H2 + oxidized ferredoxin (the exergonic reaction is coupled to energy conservation by means of electron-transport phosphorylation) [Caldanaerobacter subterraneus subsp. tengcongensis]; 2 H+ + reduced polyferredoxin -> H2 + oxidized polyferredoxin (the exergonic reaction is coupled to energy conservation by means of electron-transport phosphorylation) [Escherichia coli, Rhodospirillum rubrum, Carboxydothermus hydrogenoformans]; H+ + reduced ferredoxin -> H2 + oxidized ferredoxin (the exergonic reaction is coupled to energy conservation by means of electron-transport phosphorylation) [Methanosarcina barkeri, Pyrococcus furiosus]
Substrates and products: 2 H+ + reduced ferredoxin -> H2 + oxidized ferredoxin [Caldanaerobacter subterraneus subsp. tengcongensis]; 2 H+ + reduced polyferredoxin -> H2 + oxidized polyferredoxin [Escherichia coli, Rhodospirillum rubrum, Carboxydothermus hydrogenoformans]; H+ + reduced ferredoxin -> H2 + oxidized ferredoxin [Methanosarcina barkeri, Pyrococcus furiosus]
Metals and ions: Fe ([NiFe] hydrogenase) [Methanosarcina barkeri, Escherichia coli, Pyrococcus furiosus, Rhodospirillum rubrum, Carboxydothermus hydrogenoformans, Caldanaerobacter subterraneus subsp. tengcongensis]; Ni ([NiFe] hydrogenase) [Methanosarcina barkeri, Escherichia coli, Pyrococcus furiosus, Rhodospirillum rubrum, Carboxydothermus hydrogenoformans, Caldanaerobacter subterraneus subsp. tengcongensis]

Ghirardi, M.L.; Posewitz, M.C.; Maness, P.; Dubini, A.; Yu, J.; Seibert, M. Hydrogenases and hydrogen photoproduction in oxygenic photosynthetic organisms (2007), Annu. Rev. Plant Biol., 58, 71-91.
Organisms: Chlamydomonas reinhardtii
Protein: hyd1 (Q9FYU1)
Activators (+): HydEF protein (required for [FeFe]-hydrogenase activity); HydG protein (required for [FeFe]-hydrogenase activity)
Inhibitors (-): CO (exhibits reversible sensitivity to CO inhibition); O2 (exhibits irreversible sensitivity to O2)
Names used: HydA1; [FeFe] hydrogenase

Akhtar, M.K.; Jones, P.R. Deletion of iscR stimulates recombinant clostridial Fe-Fe hydrogenase activity and H2-accumulation in Escherichia coli BL21(DE3) (2008), Appl. Microbiol. Biotechnol., 78, 853-862.
Organisms: Clostridium acetobutylicum
Substrates and products: H2 + oxidized ferredoxin <=> H+ + reduced ferredoxin (under anoxic conditions); H2 + oxidized methyl viologen <=> H+ + reduced methyl viologen
Cofactors: Ferredoxin (dependent); iron-sulfur centre
Metals and ions: Iron (one mol of HydA contains 7 mol iron)
Specific activity: 28 µmol/min/mg (recombinant, purified enzyme)
Cloning: expressed in Escherichia coli BL21(DE3) cells
Purification: Ni-Sepharose 6 Fast Flow chromatography
Names used: Fe-Fe hydrogenase; hydA

Chang, C.H.; King, P.W.; Ghirardi, M.L.; Kim, K. Atomic resolution modeling of the ferredoxin:[FeFe] hydrogenase complex from Chlamydomonas reinhardtii (2007), Biophys. J., 93, 3034-3045.
Organisms: Chlamydomonas reinhardtii
Substrates and products: H2 + oxidized ferredoxin -> H+ + reduced ferredoxin
Cofactors: Ferredoxin
Names used: HydA2; [FeFe] hydrogenase

Long, H.; Chang, C.H.; King, P.W.; Ghirardi, M.L.; Kim, K. Brownian dynamics and molecular dynamics study of the association between hydrogenase and ferredoxin from Chlamydomonas reinhardtii (2008), Biophys. J., 95, 3753-3766.
Organisms: Chlamydomonas reinhardtii
Substrates and products: H2 + oxidized ferredoxin -> H+ + reduced ferredoxin
Metals and ions: Fe (the hydrogenase catalytic center H-cluster consists of a [4Fe4S]H cubane metallocluster and a [2Fe]H metallocluster)
Names used: [FeFe] hydrogenase

Guerrini, O.; Burlat, B.; Leger, C.; Guigliarelli, B.; Soucaille, P.; Girbal, L. Characterization of two 2[4Fe4S] ferredoxins from Clostridium acetobutylicum (2008), Curr. Microbiol., 56, 261-267.
Organisms: Clostridium acetobutylicum
Protein: strain ATCC 824
Substrates and products: H2 + oxidized CAC3527 ferredoxin <=> H+ + reduced CAC3527 ferredoxin (mutant CAC3527 ferredoxin displays an almost 8fold lower reduction potential than wild type ferredoxin); H2 + oxidized ferredoxin <=> H+ + reduced ferredoxin (2[4Fe4S] ferredoxin); H2 + oxidized methyl viologen <=> H+ + reduced methyl viologen
Cofactors: Ferredoxin
Cloning: expressed in Escherichia coli
Names used: HydA1; [FeFe]-hydrogenase

Demuez, M.; Cournac, L.; Guerrini, O.; Soucaille, P.; Girbal, L. Complete activity profile of Clostridium acetobutylicum [FeFe]-hydrogenase and kinetic parameters for endogenous redox partners (2007), FEMS Microbiol. Lett., 275, 113-121.
Organisms: Clostridium acetobutylicum
Substrates and products: H2 + oxidized ferredoxin CAC0587 <=> H+ + reduced ferredoxin CAC0587 (ferredoxin CAC0587 is the standard major ferredoxin); H2 + oxidized flavodoxin CAC0587 <=> H+ + reduced flavodoxin CAC0587 (flavodoxin CAC0587 is the standard major flavodoxin); H2 + oxidized methyl viologen <=> H+ + reduced methyl viologen
KM: 0.000033 mM for H2 (using ferredoxin CAC0587 as electron carrier, at 35°C); 0.000088 mM for H2 (using flavodoxin CAC0587 as electron carrier, at 35°C); 0.016 mM for H2 (using methyl viologen as electron carrier, at 35°C)
kcat: 133 s-1 for H2 (using ferredoxin CAC0587 as electron carrier, at 35°C); 454 s-1 for H2 (using methyl viologen as electron carrier, at 35°C); 483 s-1 for H2 (using flavodoxin CAC0587 as electron carrier, at 35°C)
Cloning: expressed in Escherichia coli
Names used: HydA1; [FeFe]-hydrogenase

Bhosale, S.H.; Pant, A.; Khan, M.I. Purification and characterization of putative alkaline [Ni-Fe] hydrogenase from unicellular marine green alga, Tetraselmis kochinensis NCIM 1605 (2007), Microbiol. Res., 164, 131-137.
Organisms: Tetraselmis sp. KSN-2002, Tetraselmis sp. KSN-2002 NCIM 1605
Substrates and products: H2 + oxidized ferredoxin -> H+ + reduced ferredoxin [Tetraselmis sp. KSN-2002, Tetraselmis sp. KSN-2002 NCIM 1605]; H2 + oxidized methyl viologen -> H+ + reduced methyl viologen [Tetraselmis sp. KSN-2002, Tetraselmis sp. KSN-2002 NCIM 1605]
Cofactors: iron-sulfur centre [Tetraselmis sp. KSN-2002]
Metals and ions: Fe2+ (contains 10 g atoms of Fe per mole of protein) [Tetraselmis sp. KSN-2002]; Ni2+ (contains 1 g atoms of Ni per mole of protein) [Tetraselmis sp. KSN-2002]
Specific activity: 0.107 µmol/min/mg (crude extract) [Tetraselmis sp. KSN-2002]; 50 µmol/min/mg (after 467.2fold purification) [Tetraselmis sp. KSN-2002]
Subunits: heterodimer (1 * 19000 + 1 * 70000, SDS-PAGE) [Tetraselmis sp. KSN-2002]
Molecular weight: 19000 Da (1 * 19000 + 1 * 70000, SDS-PAGE) [Tetraselmis sp. KSN-2002]; 70000 Da (1 * 19000 + 1 * 70000, SDS-PAGE) [Tetraselmis sp. KSN-2002]; 89000 Da (SDS-PAGE) [Tetraselmis sp. KSN-2002]
pH optimum: 9 [Tetraselmis sp. KSN-2002]
Temperature optimum: 45 °C [Tetraselmis sp. KSN-2002]
pI: 9.6 (isoelectric focusing) [Tetraselmis sp. KSN-2002]
Names used: [Ni-Fe] hydrogenase [Tetraselmis sp. KSN-2002]

Marques, M.; Coelho, R.; Pereira, I.A.; Matias, P.M. Purification, crystallization and preliminary crystallographic analysis of the [NiFeSe] hydrogenase from Desulfovibrio vulgaris Hildenborough (2009), Acta Crystallogr. Sect. F, 65, 920-922.
Organisms: Desulfovibrio vulgaris
Localisation: membrane; soluble
Crystal structure: crystals of the soluble form obtained using 20% polyethylene glycol 1500 as a precipitant, which belong to the monoclinic space group P21, with unit-cell parameters a = 60.57, b = 91.05, c = 66.85 A, beta = 101.46°, to 2.4 A resolution. No crystals appear for the membrane form
Purification: aerobically using different ion-exchange chromatography columns
Names used: [NiFeSe] Hase; [NiFeSe] hydrogenase

Dutta, T.; Das, A.; Das, D. Purification and characterization of [Fe]-hydrogenase from high yielding hydrogen-producing strain, Enterobacter cloacae IIT-BT08 (MTCC 5373) (2009), Int. J. Hydrogen Energy, 34, 7530-7537.
Organisms: Enterobacter cloacae
Protein: IIT-BT08 (MTCC 5373)
Substrates and products: H+ + reduced benzyl viologen -> H2 + oxidized benzyl viologen (58.8% relative activity, purified enzyme); H+ + reduced ferredoxin -> H2 + oxidized ferredoxin (94.3% relative activity, purified enzyme); H+ + reduced methyl viologen -> H2 + oxidized methyl viologen (100% relative activity, purified enzyme); no activity of the purified enzyme with methylene blue, NADH, NADPH and Na-dithionite as electron-donor
Metals and ions: Fe (contains ca. 11.47 gm-atom Fe/mol, iron molecules exist as [4Fe-4S] clusters)
KM: 0.57 mM for reduced methyl viologen; 0.72 mM for reduced ferredoxin
Specific activity: 0.26 µmol/min/mg (crude extract); 335 µmol/min/mg (1284fold purified enzyme)
Localisation: cytoplasm
Subunits: monomer (1 * 50000, gel filtration and SDS-PAGE, 1 * 50800, mass spectrometry)
Molecular weight: 50000 Da (gel filtration); 50800 Da (1 * 50000, gel filtration and SDS-PAGE, 1 * 50800, mass spectrometry)
pH optimum: 7-7.2
pH range: 6-8 (pH 6.0: about 60% of maximal activity, pH 8.0: about 70% of maximal activity)
Temperature optimum: 37 °C
Temperature range: 25-50 °C (25°C: about 65% of maximal activity, 50: about 80% of maximal activity)
pI: 5.6 (isoelectric focusing)
Purification: 1284fold with a yield of 16.17%, by ultracentrifugation, ion exchange chromatography, gel filtration and hydrophobic-interaction chromatography
Names used: Fe-H2ase; Fe-hydrogenase; [Fe]-hydrogenase

Long, H.; King, P.W.; Ghirardi, M.L.; Kim, K. Hydrogenase/ferredoxin charge-transfer complexes: effect of hydrogenase mutations on the complex association (2009), J. Phys. Chem. A, 113, 4060-4067.
Organisms: Chlamydomonas reinhardtii
Substrates and products: H2 + oxidized ferredoxin -> reduced ferredoxin + 2 H+
Cofactors: Ferredoxin
Variants: D102K (leads to lower binding free energies and higher association rate with [2Fe2S]-ferredoxin FDX1 and is thus a promising target for improving hydrogen production rates in engineered organisms); D102K/E221K (double mutant enhances association rate constant); D102K/T99K (double mutant enhances association rate constant); E221K (higher association rate with [2Fe2S]-ferredoxin FDX1); M214K (least enhancement of association rate with [2Fe2S]-ferredoxin FDX1, destabilizes binding complexes); T99K (leads to lower binding free energies and higher association rate with [2Fe2S]-ferredoxin FDX1 and is thus a promising target for improving hydrogen production rates in engineered organisms)
Names used: HydA2; [FeFe]-hydrogenase

Stripp, S.T.; Happe, T. How algae produce hydrogen--news from the photosynthetic hydrogenase (2009), Dalton Trans., 2009, 9960-9969.
Organisms: Chlamydomonas moewusii, Chlamydomonas reinhardtii, Chlorococcum submarinum, Clostridium acetobutylicum, Clostridium pasteurianum, Desulfovibrio desulfuricans, Megasphaera elsdenii, Tetradesmus obliquus, [Chlorella] fusca
Natural substrates and products: H+ + reduced ferredoxin -> H2 + oxidized ferredoxin (hydrogen production is light-dependent, since the [FeFe] hydrogenase is coupled to the photosynthetic electron transport chain via ferredoxin) [Chlamydomonas reinhardtii, Tetradesmus obliquus, Clostridium pasteurianum, [Chlorella] fusca, Megasphaera elsdenii, Desulfovibrio desulfuricans, Clostridium acetobutylicum, Chlamydomonas moewusii, Chlorococcum submarinum]
Substrates and products: H+ + reduced methyl viologen -> H2 + oxidized methyl viologen [Chlamydomonas reinhardtii]
Cofactors: Ferredoxin [Chlamydomonas reinhardtii, Tetradesmus obliquus, Clostridium pasteurianum, [Chlorella] fusca, Megasphaera elsdenii, Desulfovibrio desulfuricans, Clostridium acetobutylicum, Chlamydomonas moewusii, Chlorococcum submarinum]
Metals and ions: Fe2+ (the protein contains iron but no nickel, the active site cofactor is a unique [Fe-S] compound commonly referred to as H-cluster) [Chlamydomonas reinhardtii, Tetradesmus obliquus, Clostridium pasteurianum, [Chlorella] fusca, Megasphaera elsdenii, Desulfovibrio desulfuricans, Clostridium acetobutylicum, Chlamydomonas moewusii, Chlorococcum submarinum]
Expression: up-regulated (activation and de novo synthesis of the protein is inhibited by cycloheximide but not chloramphenicol) [Chlamydomonas reinhardtii]
Subunits: heterodimer (1 * 46100 + 1 * 14000, calculated from amino acid sequence) [Desulfovibrio desulfuricans]
Molecular weight: 14000 Da (1 * 46100 + 1 * 14000, calculated from amino acid sequence) [Desulfovibrio desulfuricans]; 44600 Da (calculated from amino acid sequence) [Tetradesmus obliquus]; 45100 Da (calculated from amino acid sequence) [[Chlorella] fusca]; 45300 Da (calculated from amino acid sequence) [Chlorococcum submarinum]; 45400 Da (calculated from amino acid sequence) [Chlamydomonas moewusii]; 46100 Da (1 * 46100 + 1 * 14000, calculated from amino acid sequence) [Desulfovibrio desulfuricans]; 47300 Da (isozyme HydA2, calculated from amino acid sequence) [Chlamydomonas reinhardtii]; 47500 Da (isozyme HydA1, calculated from amino acid sequence) [Chlamydomonas reinhardtii]; 48000 Da (isozyme HydA1, SDS-PAGE) [Chlamydomonas reinhardtii]; 53600 Da (calculated from amino acid sequence) [Megasphaera elsdenii]; 63800 Da (calculated from amino acid sequence) [Clostridium pasteurianum]; 64300 Da (calculated from amino acid sequence) [Clostridium acetobutylicum]
Purification: affinity column chromatography with immobilised ferredoxin [Chlamydomonas reinhardtii]
Names used: CpI [Clostridium pasteurianum]; DDH [Desulfovibrio desulfuricans]; hydA [Tetradesmus obliquus, [Chlorella] fusca, Megasphaera elsdenii, Clostridium acetobutylicum, Chlorococcum submarinum]; HydA1 [Chlamydomonas moewusii]; HydA1 (isozyme) [Chlamydomonas reinhardtii]; HydA2 (isozyme) [Chlamydomonas reinhardtii]; hydrogenase of the Fe-only type [Chlamydomonas reinhardtii]; [FeFe] hydrogenase [Chlamydomonas reinhardtii, Tetradesmus obliquus, Clostridium pasteurianum, [Chlorella] fusca, Megasphaera elsdenii, Desulfovibrio desulfuricans, Clostridium acetobutylicum, Chlamydomonas moewusii, Chlorococcum submarinum]

Schut, G.J.; Adams, M.W. The iron-hydrogenase of Thermotoga maritima utilizes ferredoxin and NADH synergistically: a new perspective on anaerobic hydrogen production (2009), J. Bacteriol., 191, 4451-4457.
Organisms: Thermotoga maritima, Thermotoga maritima DSM 3109
Substrates and products: H2 + oxidized ferredoxin -> H+ + reduced ferredoxin [Thermotoga maritima, Thermotoga maritima DSM 3109]
Cofactors: Ferredoxin [Thermotoga maritima]
Localisation: cytoplasm [Thermotoga maritima]
Subunits: monomer [Thermotoga maritima]
Names used: ferredoxin-dependent [FeFe] hydrogenase [Thermotoga maritima]; [FeFe]-hydrogenase [Thermotoga maritima]

Major, T.A.; Liu, Y.; Whitman, W.B. Characterization of energy-conserving hydrogenase B in Methanococcus maripaludis (2010), J. Bacteriol., 192, 4022-4030.
Organisms: Methanococcus maripaludis
Natural substrates and products: H2 + oxidized ferredoxin -> H+ + reduced ferredoxin
Substrates and products: H2 + oxidized methyl viologen -> H+ + reduced methyl viologen
Cofactors: Ferredoxin
Function: malfunction (all ehb mutants have severe growth deficiencies except the DeltaehbO::pac strain: The membrane-spanning ion translocator (DELTAehbF) and the large hydrogenase subunit (DELTAehbN) deletion strains display the severest growth defects. The DELTAehbN mutant strain is sensitive to growth inhibition by aryl acids)
Localisation: membrane
Molecular weight: 110000 Da (native Ehb complex, gel filtration); 360000 Da (Ehb complex, calculated from amino acid sequence)
Names used: EHb; EhbM (small subunit of energy-conserving hydrogenase B); EhbN (large subunit of energy-conserving hydrogenase B); energy-conserving hydrogenase B

Welte, C.; Kallnik, V.; Grapp, M.; Bender, G.; Ragsdale, S.; Deppenmeier, U. Function of Ech hydrogenase in ferredoxin-dependent, membrane-bound electron transport in Methanosarcina mazei (2010), J. Bacteriol., 192, 674-678.
Organisms: Methanosarcina mazei
Substrates and products: H2 + oxidized ferredoxin -> H+ + reduced ferredoxin
Cofactors: Ferredoxin
Function: malfunction (the Ech hydrogenase deletion mutant shows 50% decreased ferredoxin-dependent membrane-bound electron transport activity, a lower growth rate, and 2fold faster substrate (trimethylamine) consumption compared to the wild type enzyme)
Localisation: membrane
Subunits: hexamer
Names used: Ech hydrogenase

Silva, P.J.; van den Ban, E.C.; Wassink, H.; Haaker, H.; de Castro, B.; Robb, F.T.; Hagen, W.R. Enzymes of hydrogen metabolism in Pyrococcus furiosus (2000), Eur. J. Biochem., 267, 6541-6551.
Organisms: Pyrococcus furiosus
Protein: mbhL (Q8U0Z6), mbhK (Q8U0Z7), mbhJ (Q8U0Z8)
Activators (+): the enzyme is activated by an incubation of 20 min at 80°C under a hydrogen atmosphere
Function: physiological function (enzyme of hydrogen metabolism)
Localisation: membrane
Subunits: x * 18284, calculated from sequence; x * 20184, calculated from sequence; x * 47934, calculated from sequence
Molecular weight: 18284 Da (x * 18284, calculated from sequence); 20184 Da (x * 20184, calculated from sequence); 47934 Da (x * 47934, calculated from sequence)
pI: 5 (calculated from sequence); 6 (calculated from sequence); 6.6 (calculated from sequence)
Names used: MbhJ (subunit of membrane-bound hydrogenase); MbhK (membrane-bound hydrogenase subunit beta); MbhL (membrane-bound hydrogenase subunit alpha)